Ptx3: innate immunity interactions
Curated in InnateDB. Organism: Mus musculus.

Ptx3 interacts with Etv6 (physical association; Ptx3 dna). chromatin immunoprecipitation assays, macrophage, PMID 19299558
Ptx3 interacts with Ncor2 (physical association; Ptx3 dna). chromatin immunoprecipitation assays, macrophage, PMID 19299558